MNXR178927: TRANS-RXNAVI-26524.ce.brachyexp.GLYCERALD_GLYCERALD

Reaction: PMF (MNXM01) [side 1] + D-glyceraldehyde (MNXM435) [side 1] = PMF (MNXM01) [side 2] + D-glyceraldehyde (MNXM435) [side 2]
Mass and charge balanced. Transport between compartments.
Compounds:
- PMF (MNXM01; mnx:PMF), H, charge 1, SMILES [H+]
- D-glyceraldehyde (MNXM435; chebi:17378), C3H6O3, charge 0, SMILES O=C[C@H](O)CO

The same reaction in each source database:
- ModelSEED rxn29642 (TRANS-RXNAVI-26524.ce.brachyexp.GLYCERALD_GLYCERALD): H+ [outside] + D-Glyceraldehyde [outside] = H+ [inside] + D-Glyceraldehyde [inside]
